Tetrachlorodibenzodioxin (part 16 of 41)
Mus musculus, Comparative Toxicogenomics Database, MeSH D013749

- Tetrachlorodibenzodioxin inhibits the reaction [[Dexamethasone co-treated with Rosiglitazone co-treated with 1-Methyl-3-isobutylxanthine co-treated with INS1 protein] results in decreased expression of ARHGAP5 mRNA] (PMID 16054899)
- [TIPARP gene mutant form results in increased susceptibility to Tetrachlorodibenzodioxin] which results in decreased expression of ARHGAP5 mRNA (PMID 25975270)
- [Tetrachlorodibenzodioxin co-treated with Ethinyl Estradiol] results in increased expression of ARHGAP8 mRNA (PMID 17942748)
- [Tetrachlorodibenzodioxin co-treated with Ethinyl Estradiol] results in increased expression of ARHGDIG mRNA (PMID 17942748)
- [Tetrachlorodibenzodioxin co-treated with Ethinyl Estradiol] results in increased expression of ARHGEF1 mRNA (PMID 17942748)
- [TIPARP gene mutant form results in increased susceptibility to Tetrachlorodibenzodioxin] which results in increased expression of ARHGEF10L mRNA (PMID 25975270)
- [Tetrachlorodibenzodioxin co-treated with Ethinyl Estradiol] results in increased expression of ARHGEF12 mRNA (PMID 17942748)
- [Tetrachlorodibenzodioxin co-treated with Ethinyl Estradiol] results in increased expression of ARHGEF18 mRNA (PMID 17942748)
- [Tetrachlorodibenzodioxin co-treated with Decitabine] results in increased expression of ARHGEF6 mRNA (PMID 15251184)
- [Tetrachlorodibenzodioxin co-treated with Ethinyl Estradiol] results in increased expression of ARHGEF6 mRNA (PMID 17942748)
- [Tetrachlorodibenzodioxin co-treated with Ethinyl Estradiol] results in increased expression of ARHGEF7 mRNA (PMID 17942748)
- [Tetrachlorodibenzodioxin co-treated with Ethinyl Estradiol] results in increased expression of ARID1B mRNA (PMID 17942748)
- [Tetrachlorodibenzodioxin co-treated with Ethinyl Estradiol] results in increased expression of ARID3B mRNA (PMID 17942748)
- [Tetrachlorodibenzodioxin co-treated with Ethinyl Estradiol] results in increased expression of ARID4A mRNA (PMID 17942748)
- [Tetrachlorodibenzodioxin co-treated with Ethinyl Estradiol] results in increased expression of ARID5B mRNA (PMID 17942748)
- [Tetrachlorodibenzodioxin co-treated with Ethinyl Estradiol] results in increased expression of ARL1 mRNA (PMID 17942748)
- [Tetrachlorodibenzodioxin co-treated with Lipopolysaccharides] results in decreased methylation of ARL10 gene (PMID 21212295)
- [TIPARP gene mutant form results in increased susceptibility to Tetrachlorodibenzodioxin] which results in decreased expression of ARL13B mRNA (PMID 25975270)
- [Tetrachlorodibenzodioxin co-treated with Lipopolysaccharides] results in increased methylation of ARL16 gene (PMID 21212295)
- [Tetrachlorodibenzodioxin co-treated with Ethinyl Estradiol] results in increased expression of ARL2 mRNA (PMID 17942748)
- [Tetrachlorodibenzodioxin co-treated with Ethinyl Estradiol] results in increased expression of ARL2BP mRNA (PMID 17942748)
- [TIPARP gene mutant form results in increased susceptibility to Tetrachlorodibenzodioxin] which results in increased expression of ARL5A mRNA (PMID 25975270)
- [Tetrachlorodibenzodioxin co-treated with Ethinyl Estradiol] results in increased expression of ARL6IP1 mRNA (PMID 17942748)
- [TIPARP gene mutant form results in increased susceptibility to Tetrachlorodibenzodioxin] which results in increased expression of ARL6IP5 mRNA (PMID 25975270)
- [Tetrachlorodibenzodioxin co-treated with Ethinyl Estradiol] results in increased expression of ARMC1 mRNA (PMID 17942748)
- ARMC8 promotes the reaction [Tetrachlorodibenzodioxin results in increased activity of CYP1A1 protein] (PMID 23997114)
- [Tetrachlorodibenzodioxin co-treated with Ethinyl Estradiol] results in increased expression of ARMCX2 mRNA (PMID 17942748)
- ARNT affects the reaction [Tetrachlorodibenzodioxin results in increased expression of CYP1A1 mRNA] (PMID 11043581, 20935161)
- ARNT affects the reaction [Tetrachlorodibenzodioxin results in increased expression of CYP1A2 mRNA] (PMID 11043581, 20935161)
- ARNT affects the reaction [Tetrachlorodibenzodioxin results in increased expression of CYP1B1 mRNA] (PMID 20935161)
- ARNT affects the reaction [Tetrachlorodibenzodioxin results in increased expression of UGT1A6 mRNA] (PMID 11043581)
- ARNT mutant form inhibits the reaction [[Tetrachlorodibenzodioxin analog co-treated with FGF2 protein] results in increased expression of DSG1A mRNA] (PMID 23212921)
- ARNT protein affects the reaction [Tetrachlorodibenzodioxin results in decreased expression of H2-Q1 mRNA] (PMID 9368027)
- ARNT protein affects the reaction [Tetrachlorodibenzodioxin results in increased activity of ENTPD2 protein] (PMID 9624117)
- ARNT protein affects the reaction [Tetrachlorodibenzodioxin results in increased expression of CYP1A1 protein] (PMID 23212921)
- ARNT protein affects the susceptibility to Tetrachlorodibenzodioxin (PMID 14530333, 9624117)
- ARNT protein inhibits the reaction [Tetrachlorodibenzodioxin inhibits the reaction [PRL protein results in increased expression of CSN2 protein]] (PMID 25265996)
- ARNT protein promotes the reaction [Tetrachlorodibenzodioxin results in increased expression of CYP1A1 protein] (PMID 12111005, 12859983)
- ARNT protein promotes the reaction [Tetrachlorodibenzodioxin results in increased expression of SERPINE1 mRNA] (PMID 12111005)
- ARNT protein promotes the reaction [Tetrachlorodibenzodioxin results in increased expression of SERPINE1 protein] (PMID 12111005)
- ARNT protein promotes the reaction [Tetrachlorodibenzodioxin results in increased expression of TIPARP mRNA] (PMID 12147270)
- ARNT results in increased susceptibility to Tetrachlorodibenzodioxin (PMID 20935161)
- Curcumin inhibits the reaction [Tetrachlorodibenzodioxin results in increased phosphorylation of ARNT protein] (PMID 17880909)
- Tetrachlorodibenzodioxin inhibits the reaction [Estradiol promotes the reaction [ARNT protein binds to FOS promoter]] (PMID 17991765)
- Tetrachlorodibenzodioxin promotes the reaction [ARNT protein binds to CYP1A1 5' UTR] (PMID 12917420)
- Tetrachlorodibenzodioxin promotes the reaction [ARNT protein binds to CYP1A1 promoter] (PMID 21889950)
- Tetrachlorodibenzodioxin promotes the reaction [ARNT protein binds to FMO3 enhancer] (PMID 18765683)
- Ursodeoxycholic Acid inhibits the reaction [Tetrachlorodibenzodioxin results in increased localization of ARNT protein] (PMID 14761680)
- [TIPARP gene mutant form results in increased susceptibility to Tetrachlorodibenzodioxin] which results in decreased expression of ARPC1B mRNA (PMID 25975270)
- [Tetrachlorodibenzodioxin co-treated with Ethinyl Estradiol] results in increased expression of ARPC2 mRNA (PMID 17942748)
- [Tetrachlorodibenzodioxin co-treated with Ethinyl Estradiol] results in increased expression of ARPC3 mRNA (PMID 17942748)
- [Tetrachlorodibenzodioxin co-treated with Ethinyl Estradiol] results in increased expression of ARPC4 mRNA (PMID 17942748)
- [TIPARP gene mutant form results in increased susceptibility to Tetrachlorodibenzodioxin] which results in increased expression of ARSG mRNA (PMID 25975270)
- [Tetrachlorodibenzodioxin co-treated with Ethinyl Estradiol] results in decreased expression of ART3 mRNA (PMID 17942748)
- [Tetrachlorodibenzodioxin co-treated with Ethinyl Estradiol] results in increased expression of ARVCF mRNA (PMID 17942748)
- [Tetrachlorodibenzodioxin co-treated with Lipopolysaccharides] results in increased methylation of ARVCF gene (PMID 21212295)
- [TIPARP gene mutant form results in increased susceptibility to Tetrachlorodibenzodioxin] which results in decreased expression of ARXES1 mRNA (PMID 25975270)
- [Tetrachlorodibenzodioxin co-treated with Ethinyl Estradiol] results in increased expression of AS3MT mRNA (PMID 17942748)
- [Tetrachlorodibenzodioxin co-treated with Ethinyl Estradiol] results in increased expression of ASB12 mRNA (PMID 17942748)
- [Tetrachlorodibenzodioxin co-treated with Ethinyl Estradiol] results in increased expression of ASB17 mRNA (PMID 17942748)
- [Tetrachlorodibenzodioxin co-treated with Ethinyl Estradiol] results in increased expression of ASB6 mRNA (PMID 17942748)
- [Tetrachlorodibenzodioxin affects the methylation of ASB8 intron] which results in decreased expression of ASB8 mRNA (PMID 33017471, 33017471)
- [Tetrachlorodibenzodioxin co-treated with Ethinyl Estradiol] results in increased expression of ASB8 mRNA (PMID 17942748)
- [Tetrachlorodibenzodioxin co-treated with Ethinyl Estradiol] results in increased expression of ASF1B mRNA (PMID 17942748)
- [Tetrachlorodibenzodioxin co-treated with Ethinyl Estradiol] results in increased expression of ASH2L mRNA (PMID 17942748)
- [Tetrachlorodibenzodioxin co-treated with Ethinyl Estradiol] results in increased expression of ASIC2 mRNA (PMID 17942748)
- Fulvestrant inhibits the reaction [Tetrachlorodibenzodioxin results in increased expression of ASNS mRNA] (PMID 16467188)
- [Tetrachlorodibenzodioxin co-treated with Ethinyl Estradiol] results in increased expression of ASNS mRNA (PMID 17942748)
- [Tetrachlorodibenzodioxin co-treated with Ethinyl Estradiol] results in increased expression of ASRGL1 mRNA (PMID 17942748)
- [TIPARP gene mutant form results in increased susceptibility to Tetrachlorodibenzodioxin] which results in decreased expression of ASTE1 mRNA (PMID 25975270)
- [Tetrachlorodibenzodioxin co-treated with Ethinyl Estradiol] results in increased expression of ATAD1 mRNA (PMID 17942748)
- [TIPARP gene mutant form results in increased susceptibility to Tetrachlorodibenzodioxin] which results in decreased expression of ATAD2 mRNA (PMID 25975270)
- [Tetrachlorodibenzodioxin co-treated with Ethinyl Estradiol] results in increased expression of ATAD3A mRNA (PMID 17942748)
- [Tetrachlorodibenzodioxin co-treated with Ethinyl Estradiol] results in increased expression of ATE1 mRNA (PMID 17942748)
- Fulvestrant inhibits the reaction [Tetrachlorodibenzodioxin results in increased expression of ATF4 mRNA] (PMID 16467188)
- [Tetrachlorodibenzodioxin co-treated with Ethinyl Estradiol] results in increased expression of ATF4 mRNA (PMID 17942748)
- [Tetrachlorodibenzodioxin co-treated with Ethinyl Estradiol] results in increased expression of ATF5 mRNA (PMID 17942748)
- [Tetrachlorodibenzodioxin co-treated with Ethinyl Estradiol] results in increased expression of ATG12 mRNA (PMID 17942748)
- [TIPARP gene mutant form results in increased susceptibility to Tetrachlorodibenzodioxin] which results in increased expression of ATG2B mRNA (PMID 25975270)
- [Tetrachlorodibenzodioxin co-treated with Ethinyl Estradiol] results in increased expression of ATG7 mRNA (PMID 17942748)
- [Tetrachlorodibenzodioxin co-treated with Lipopolysaccharides] results in decreased methylation of ATG7 gene (PMID 21212295)
- [TIPARP gene mutant form results in increased susceptibility to Tetrachlorodibenzodioxin] which results in increased expression of ATOH8 mRNA (PMID 25975270)
- [Tetrachlorodibenzodioxin co-treated with Ethinyl Estradiol] results in increased expression of ATP1B3 mRNA (PMID 17942748)
- [TIPARP gene mutant form results in increased susceptibility to Tetrachlorodibenzodioxin] which results in decreased expression of ATP1B3 mRNA (PMID 25975270)
- [Tetrachlorodibenzodioxin co-treated with Ethinyl Estradiol] results in increased expression of ATP5F1A mRNA (PMID 17942748)
- [Tetrachlorodibenzodioxin co-treated with Ethinyl Estradiol] results in increased expression of ATP5F1B mRNA (PMID 17942748)
- [Tetrachlorodibenzodioxin co-treated with Ethinyl Estradiol] results in increased expression of ATP5F1D mRNA (PMID 17942748)
- [Tetrachlorodibenzodioxin co-treated with Ethinyl Estradiol] results in increased expression of ATP5F1E mRNA (PMID 17942748)
- [Tetrachlorodibenzodioxin co-treated with Ethinyl Estradiol] results in increased expression of ATP5MC1 mRNA (PMID 17942748)
- [Tetrachlorodibenzodioxin co-treated with Ethinyl Estradiol] results in increased expression of ATP5ME mRNA (PMID 17942748)
- [Tetrachlorodibenzodioxin co-treated with Ethinyl Estradiol] results in increased expression of ATP5MF mRNA (PMID 17942748)
- [Tetrachlorodibenzodioxin co-treated with Ethinyl Estradiol] results in increased expression of ATP5MG mRNA (PMID 17942748)
- [Tetrachlorodibenzodioxin co-treated with Ethinyl Estradiol] results in increased expression of ATP5PD mRNA (PMID 17942748)
- [Tetrachlorodibenzodioxin co-treated with Ethinyl Estradiol] results in increased expression of ATP5PO mRNA (PMID 17942748)
- [Tetrachlorodibenzodioxin co-treated with Ethinyl Estradiol] results in increased expression of ATP6V0A1 mRNA (PMID 17942748)
- [Tetrachlorodibenzodioxin co-treated with Ethinyl Estradiol] results in increased expression of ATP6V1D mRNA (PMID 17942748)
- [Tetrachlorodibenzodioxin co-treated with Ethinyl Estradiol] results in increased expression of ATP6V1E2 mRNA (PMID 17942748)
- [Tetrachlorodibenzodioxin co-treated with Ethinyl Estradiol] results in increased expression of ATP7A mRNA (PMID 17942748)
- [Tetrachlorodibenzodioxin co-treated with Ethinyl Estradiol] results in increased expression of ATP9A mRNA (PMID 17942748)
- [TIPARP gene mutant form results in increased susceptibility to Tetrachlorodibenzodioxin] which results in decreased expression of ATRIP mRNA (PMID 25975270)
- [TIPARP gene mutant form results in increased susceptibility to Tetrachlorodibenzodioxin] which results in increased expression of ATXN1 mRNA (PMID 25975270)
- [Tetrachlorodibenzodioxin co-treated with Ethinyl Estradiol] results in increased expression of ATXN10 mRNA (PMID 17942748)
- [Tetrachlorodibenzodioxin co-treated with Ethinyl Estradiol] results in increased expression of AURKB mRNA (PMID 17942748)
- [Tetrachlorodibenzodioxin co-treated with Ethinyl Estradiol] results in increased expression of AVEN mRNA (PMID 17942748)
- [Tetrachlorodibenzodioxin co-treated with Ethinyl Estradiol] results in increased expression of AVPI1 mRNA (PMID 17942748)
- [Tetrachlorodibenzodioxin co-treated with Ethinyl Estradiol] results in increased expression of AZGP1 mRNA (PMID 17942748)
- [Tetrachlorodibenzodioxin co-treated with Ethinyl Estradiol] results in increased expression of AZI2 mRNA (PMID 17942748)
- [TIPARP gene mutant form results in increased susceptibility to Tetrachlorodibenzodioxin] which results in decreased expression of AZIN1 mRNA (PMID 25975270)
- [TIPARP gene mutant form results in increased susceptibility to Tetrachlorodibenzodioxin] which results in increased expression of B3GALNT2 mRNA (PMID 25975270)
- [TIPARP gene mutant form results in increased susceptibility to Tetrachlorodibenzodioxin] which results in increased expression of B3GNT2 mRNA (PMID 25975270)
- [Tetrachlorodibenzodioxin co-treated with Ethinyl Estradiol] results in increased expression of B3GNT7 mRNA (PMID 17942748)
- [Tetrachlorodibenzodioxin co-treated with Ethinyl Estradiol] results in increased expression of B4GALNT1 mRNA (PMID 17942748)
- [TIPARP gene mutant form results in increased susceptibility to Tetrachlorodibenzodioxin] which results in decreased expression of B4GALNT1 mRNA (PMID 25975270)
- [Tetrachlorodibenzodioxin co-treated with Ethinyl Estradiol] results in increased expression of B4GAT1 mRNA (PMID 17942748)
- [Tetrachlorodibenzodioxin co-treated with Ethinyl Estradiol] results in increased expression of B9D1 mRNA (PMID 17942748)
- [Tetrachlorodibenzodioxin affects the methylation of BABAM2 intron] which results in decreased expression of BABAM2 mRNA (PMID 33017471, 33017471)
- [Tetrachlorodibenzodioxin co-treated with Lipopolysaccharides] promotes the reaction [BACH2 protein binds to PRDM1 intron] (PMID 21296099)
- [Tetrachlorodibenzodioxin co-treated with Ethinyl Estradiol] results in increased expression of BAG3 mRNA (PMID 17942748)
- [TIPARP gene mutant form results in increased susceptibility to Tetrachlorodibenzodioxin] which results in decreased expression of BAG3 mRNA (PMID 25975270)
- [Tetrachlorodibenzodioxin co-treated with Ethinyl Estradiol] results in increased expression of BAIAP2 mRNA (PMID 17942748)
- [Tetrachlorodibenzodioxin co-treated with Ethinyl Estradiol] results in increased expression of BANF1 mRNA (PMID 17942748)
- [Tetrachlorodibenzodioxin co-treated with Lipopolysaccharides] results in decreased expression of BANK1 mRNA (PMID 21212295)
- [Tetrachlorodibenzodioxin co-treated with Ethinyl Estradiol] results in increased expression of BANP mRNA (PMID 17942748)
- [Tetrachlorodibenzodioxin co-treated with Ethinyl Estradiol] results in increased expression of BARHL1 mRNA (PMID 17942748)
- [Tetrachlorodibenzodioxin co-treated with Ethinyl Estradiol] results in increased expression of BAZ2A mRNA (PMID 17942748)
- [Tetrachlorodibenzodioxin co-treated with Ethinyl Estradiol] results in increased expression of BBC3 mRNA (PMID 17942748)
- [Tetrachlorodibenzodioxin co-treated with Ethinyl Estradiol] results in increased expression of BBS1 mRNA (PMID 17942748)
- [TIPARP gene mutant form results in increased susceptibility to Tetrachlorodibenzodioxin] which results in increased expression of BCAR1 mRNA (PMID 25975270)
- [Tetrachlorodibenzodioxin affects the methylation of BCAS3 intron] which results in decreased expression of BCAS3 mRNA (PMID 33017471, 33017471)
- [Tetrachlorodibenzodioxin co-treated with Ethinyl Estradiol] results in increased expression of BCAT1 mRNA (PMID 17942748)
- [Tetrachlorodibenzodioxin co-treated with Ethinyl Estradiol] results in increased expression of BCCIP mRNA (PMID 17942748)
- [Tetrachlorodibenzodioxin co-treated with Ethinyl Estradiol] results in increased expression of BCKDHA mRNA (PMID 17942748)
- [Tetrachlorodibenzodioxin co-treated with Ethinyl Estradiol] results in increased expression of BCKDK mRNA (PMID 17942748)
- [Tetrachlorodibenzodioxin co-treated with Ethinyl Estradiol] results in increased expression of BCL11A mRNA (PMID 17942748)
- [TIPARP gene mutant form results in increased susceptibility to Tetrachlorodibenzodioxin] which results in decreased expression of BCL2L1 mRNA (PMID 25975270)
- 2,4,5,2',4',5'-hexachlorobiphenyl promotes the reaction [Tetrachlorodibenzodioxin results in increased expression of BCL2L11 mRNA] (PMID 21851831)
- [TIPARP gene mutant form results in increased susceptibility to Tetrachlorodibenzodioxin] which results in increased expression of BCL2L11 mRNA (PMID 25975270)
- [Tetrachlorodibenzodioxin co-treated with Ethinyl Estradiol] results in increased expression of BCL2L13 mRNA (PMID 17942748)
- [TIPARP gene mutant form results in increased susceptibility to Tetrachlorodibenzodioxin] which results in decreased expression of BCL3 mRNA (PMID 25975270)
- [Tetrachlorodibenzodioxin co-treated with Lipopolysaccharides] results in increased expression of BCL6 protein (PMID 20348231)
- [Tetrachlorodibenzodioxin co-treated with Ethinyl Estradiol] results in decreased expression of BCL6B mRNA (PMID 17942748)
- [Tetrachlorodibenzodioxin co-treated with Ethinyl Estradiol] results in increased expression of BCLAF1 mRNA (PMID 17942748)
- [Tetrachlorodibenzodioxin co-treated with Ethinyl Estradiol] results in increased expression of BCS1L mRNA (PMID 17942748)
- [Tetrachlorodibenzodioxin co-treated with Ethinyl Estradiol] results in increased expression of BECN1 mRNA (PMID 17942748)
- [Tetrachlorodibenzodioxin co-treated with Ethinyl Estradiol] results in increased expression of BET1 mRNA (PMID 17942748)
- [Tetrachlorodibenzodioxin co-treated with Ethinyl Estradiol] results in increased expression of BET1L mRNA (PMID 17942748)
- [TIPARP gene mutant form results in increased susceptibility to Tetrachlorodibenzodioxin] which results in decreased expression of BET1L mRNA (PMID 25975270)
- [Tetrachlorodibenzodioxin co-treated with Ethinyl Estradiol] results in decreased expression of BEX1 mRNA (PMID 17942748)
- Tetrachlorodibenzodioxin results in increased expression of and results in increased secretion of BGLAP protein (PMID 29673856)
- tributyltin promotes the reaction [Tetrachlorodibenzodioxin results in decreased expression of BGLAP mRNA] (PMID 22749964)
- [TIPARP gene mutant form results in increased susceptibility to Tetrachlorodibenzodioxin] which results in decreased expression of BHLHE40 mRNA (PMID 25975270)
- [Tetrachlorodibenzodioxin co-treated with Decitabine] results in increased expression of BHMT2 mRNA (PMID 15251184)
- [Tetrachlorodibenzodioxin co-treated with Ethinyl Estradiol] results in increased expression of BICD2 mRNA (PMID 17942748)
- [Tetrachlorodibenzodioxin co-treated with Ethinyl Estradiol] results in increased expression of BIN3 mRNA (PMID 17942748)
- [Tetrachlorodibenzodioxin co-treated with Ethinyl Estradiol] results in increased expression of BIRC3 mRNA (PMID 17942748)
- [Tetrachlorodibenzodioxin co-treated with Ethinyl Estradiol] results in increased expression of BIRC5 mRNA (PMID 17942748)
- [Tetrachlorodibenzodioxin co-treated with Ethinyl Estradiol] results in increased expression of BLCAP mRNA (PMID 17942748)
- [Tetrachlorodibenzodioxin co-treated with Ethinyl Estradiol] results in decreased expression of BLOC1S6 mRNA (PMID 17942748)
- [TIPARP gene mutant form results in increased susceptibility to Tetrachlorodibenzodioxin] which results in increased expression of BLTP3B mRNA (PMID 25975270)
- [Tetrachlorodibenzodioxin co-treated with Ethinyl Estradiol] results in increased expression of BLVRA mRNA (PMID 17942748)
- [Tetrachlorodibenzodioxin co-treated with Ethinyl Estradiol] results in increased expression of BLZF1 mRNA (PMID 17942748)
- [Tetrachlorodibenzodioxin co-treated with 2,4,5,2',4',5'-hexachlorobiphenyl co-treated with Diethylhexyl Phthalate co-treated with bisphenol A] results in decreased expression of BMAL1 mRNA (PMID 28433925, 32784060)
- [TIPARP gene mutant form results in increased susceptibility to Tetrachlorodibenzodioxin] which results in increased expression of BMF mRNA (PMID 25975270)
- [Tetrachlorodibenzodioxin co-treated with Ethinyl Estradiol] results in increased expression of BMP1 mRNA (PMID 17942748)
- [TIPARP gene mutant form results in increased susceptibility to Tetrachlorodibenzodioxin] which results in decreased expression of BMP2 mRNA (PMID 25975270)
- [Tetrachlorodibenzodioxin co-treated with Ethinyl Estradiol] results in increased expression of BMP2K mRNA (PMID 17942748)
- [Tetrachlorodibenzodioxin co-treated with EGF protein] results in increased expression of BMP4 mRNA (PMID 16054899)
- [Tetrachlorodibenzodioxin co-treated with Ethinyl Estradiol] results in increased expression of BNIP2 mRNA (PMID 17942748)
- [TIPARP gene mutant form results in increased susceptibility to Tetrachlorodibenzodioxin] which results in decreased expression of BNIP2 mRNA (PMID 25975270)
- [Decitabine co-treated with Tetrachlorodibenzodioxin] results in decreased expression of BNIP3 mRNA (PMID 15251184)
- [Tetrachlorodibenzodioxin co-treated with Ethinyl Estradiol] results in decreased expression of BNIP3 mRNA (PMID 17942748)
- [Tetrachlorodibenzodioxin co-treated with Ethinyl Estradiol] results in increased expression of BOP1 mRNA (PMID 17942748)
- [Tetrachlorodibenzodioxin co-treated with Ethinyl Estradiol] results in increased expression of BORCS5 mRNA (PMID 17942748)
- [TIPARP gene mutant form results in increased susceptibility to Tetrachlorodibenzodioxin] which results in increased expression of BPTF mRNA (PMID 25975270)
- [Tetrachlorodibenzodioxin co-treated with 4-(N-methyl-N-nitrosamino)-1-(3-pyridyl)-1-butanone] results in increased expression of BRCA1 mRNA (PMID 21167638)
- [Tetrachlorodibenzodioxin co-treated with Ethinyl Estradiol] results in increased expression of BRCA2 mRNA (PMID 17942748)
- [Tetrachlorodibenzodioxin co-treated with Ethinyl Estradiol] results in increased expression of BRD3 mRNA (PMID 17942748)
- [Tetrachlorodibenzodioxin co-treated with Ethinyl Estradiol] results in increased expression of BRD7 mRNA (PMID 17942748)
- [Tetrachlorodibenzodioxin co-treated with Ethinyl Estradiol] results in increased expression of BRD8 mRNA (PMID 17942748)
- [Tetrachlorodibenzodioxin co-treated with Ethinyl Estradiol] results in increased expression of BRF1 mRNA (PMID 17942748)
- [Tetrachlorodibenzodioxin co-treated with Ethinyl Estradiol] results in increased expression of BRI3BP mRNA (PMID 17942748)
- [Tetrachlorodibenzodioxin co-treated with Ethinyl Estradiol] results in increased expression of BRMS1 mRNA (PMID 17942748)
- [Tetrachlorodibenzodioxin co-treated with Ethinyl Estradiol] results in increased expression of BRPF1 mRNA (PMID 17942748)
- [Tetrachlorodibenzodioxin co-treated with Ethinyl Estradiol] results in increased expression of BTBD9 mRNA (PMID 17942748)
- [Tetrachlorodibenzodioxin co-treated with Ethinyl Estradiol] results in increased expression of BTG1 mRNA (PMID 17942748)
- [Tetrachlorodibenzodioxin co-treated with Ethinyl Estradiol] results in increased expression of BTG2 mRNA (PMID 17942748)
- [Tetrachlorodibenzodioxin co-treated with Ethinyl Estradiol] results in increased expression of BTG4 mRNA (PMID 17942748)
- [Tetrachlorodibenzodioxin co-treated with Ethinyl Estradiol] results in increased expression of BTK mRNA (PMID 17942748)
- [TIPARP gene mutant form results in increased susceptibility to Tetrachlorodibenzodioxin] which results in increased expression of BTRC mRNA (PMID 25975270)
- [Tetrachlorodibenzodioxin co-treated with Ethinyl Estradiol] results in increased expression of BUB1 mRNA (PMID 17942748)
- [Tetrachlorodibenzodioxin co-treated with Ethinyl Estradiol] results in increased expression of BUB1B mRNA (PMID 17942748)
- [Tetrachlorodibenzodioxin co-treated with Ethinyl Estradiol] results in increased expression of BYSL mRNA (PMID 17942748)
- [Tetrachlorodibenzodioxin co-treated with Ethinyl Estradiol] results in increased expression of BZW1 mRNA (PMID 17942748)
- [Tetrachlorodibenzodioxin co-treated with Ethinyl Estradiol] results in increased expression of C1QA mRNA (PMID 17942748)
- [Tetrachlorodibenzodioxin co-treated with Ethinyl Estradiol] results in increased expression of C1QB mRNA (PMID 17942748)
- [Tetrachlorodibenzodioxin co-treated with Ethinyl Estradiol] results in increased expression of C1QL3 mRNA (PMID 17942748)
- [Tetrachlorodibenzodioxin co-treated with Ethinyl Estradiol] results in increased expression of C1QTNF4 mRNA (PMID 17942748)
- [Tetrachlorodibenzodioxin co-treated with Ethinyl Estradiol] results in decreased expression of C1S mRNA (PMID 17942748)
- [TIPARP gene mutant form results in increased susceptibility to Tetrachlorodibenzodioxin] which results in decreased expression of C2CD2L mRNA (PMID 25975270)
- [Tetrachlorodibenzodioxin co-treated with Ethinyl Estradiol] results in decreased expression of C3 mRNA (PMID 17942748)
- [Tetrachlorodibenzodioxin co-treated with Ethinyl Estradiol] results in increased expression of C4B mRNA (PMID 17942748)
- [Tetrachlorodibenzodioxin co-treated with Ethinyl Estradiol] results in increased expression of C6 mRNA (PMID 17942748)
- Tetrachlorodibenzodioxin inhibits the reaction [Oxygen deficiency results in increased expression of CA9 mRNA] (PMID 19154183)
- [Tetrachlorodibenzodioxin co-treated with Ethinyl Estradiol] results in increased expression of CAB39L mRNA (PMID 17942748)
- [Tetrachlorodibenzodioxin co-treated with Ethinyl Estradiol] results in increased expression of CABIN1 mRNA (PMID 17942748)
- [Tetrachlorodibenzodioxin co-treated with Ethinyl Estradiol] results in increased expression of CABYR mRNA (PMID 17942748)
- [TIPARP gene mutant form results in increased susceptibility to Tetrachlorodibenzodioxin] which results in decreased expression of CACFD1 mRNA (PMID 25975270)
- [Tetrachlorodibenzodioxin co-treated with Ethinyl Estradiol] results in increased expression of CACNA1G mRNA (PMID 17942748)
- [Tetrachlorodibenzodioxin co-treated with Ethinyl Estradiol] results in increased expression of CACNA1S mRNA (PMID 17942748)
- [Tetrachlorodibenzodioxin co-treated with Ethinyl Estradiol] results in increased expression of CACNG4 mRNA (PMID 17942748)
- [Tetrachlorodibenzodioxin co-treated with Ethinyl Estradiol] results in increased expression of CACYBP mRNA (PMID 17942748)
- [Tetrachlorodibenzodioxin co-treated with Ethinyl Estradiol] results in increased expression of CADPS2 mRNA (PMID 17942748)
- [Tetrachlorodibenzodioxin co-treated with Lipopolysaccharides] results in increased methylation of CADPS2 gene (PMID 21212295)
- [Tetrachlorodibenzodioxin co-treated with Ethinyl Estradiol] results in decreased expression of CALB1 mRNA (PMID 17942748)
- [TIPARP gene mutant form results in increased susceptibility to Tetrachlorodibenzodioxin] which results in decreased expression of CALCRL mRNA (PMID 25975270)
- [TIPARP gene mutant form results in increased susceptibility to Tetrachlorodibenzodioxin] which results in decreased expression of CALHM6 mRNA (PMID 25975270)
- [Tetrachlorodibenzodioxin co-treated with Ethinyl Estradiol] results in increased expression of CALM1 mRNA (PMID 17942748)
- [Tetrachlorodibenzodioxin co-treated with Ethinyl Estradiol] results in increased expression of CALM3 mRNA (PMID 17942748)
- Tetrachlorodibenzodioxin inhibits the reaction [[Dexamethasone co-treated with Rosiglitazone co-treated with 1-Methyl-3-isobutylxanthine co-treated with INS1 protein] results in decreased expression of CALML4 mRNA] (PMID 16054899)
- [Tetrachlorodibenzodioxin co-treated with Ethinyl Estradiol] results in increased expression of CALN1 mRNA (PMID 17942748)
- [Tetrachlorodibenzodioxin co-treated with Ethinyl Estradiol] results in increased expression of CALR mRNA (PMID 17942748)
- [Tetrachlorodibenzodioxin co-treated with Ethinyl Estradiol] results in increased expression of CALR3 mRNA (PMID 17942748)
